Orthostatic Headache
Organism: Homo sapiens
Source: DisGeNet, disease

Members (5):
- CSF3, GNRH1, IFNA2, IL6, OXT